Organism: Xanthomonas campestris pv. campestris (strain 8004)

Member: Glucans biosynthesis protein D, gene opgD (XC_4237), UniProt Q4UNU8
  Location: Periplasm
  Function: Probably involved in the control of the structural glucose backbone of osmoregulated periplasmic glucans (OPGs).
  Evidence for the pathway: by sequence model
Member: Glucans biosynthesis glucosyltransferase H, gene opgH (XC_0645), UniProt Q4UYZ8, EC 2.4.1.-
  Location: Cell inner membrane; Multi-pass membrane protein
  Function: Involved in the biosynthesis of osmoregulated periplasmic glucans (OPGs).
  Evidence for the pathway: by sequence model

Pathway: osmoregulated periplasmic glucan (OPG) biosynthesis (glycan metabolism) in Xanthomonas campestris pv. campestris (strain 8004).
